Curated chemical-gene interactions, Comparative Toxicogenomics Database
Organism: Rattus norvegicus

The compound results in decreased phosphorylation of protein:
- Akt1 (PMID 21856379)

Interactions in context:
- 2-(2-amino-3-methoxyphenyl)-4H-1-benzopyran-4-one inhibits the reaction [GRN protein results in decreased susceptibility to the compound] (PMID 21820214)
- 2-(2-amino-3-methoxyphenyl)-4H-1-benzopyran-4-one promotes the reaction [Wortmannin inhibits the reaction [GRN protein results in decreased susceptibility to the compound]] (PMID 21820214)
- 2-(4-morpholinyl)-8-phenyl-4H-1-benzopyran-4-one inhibits the reaction [GRN protein results in decreased susceptibility to the compound] (PMID 21820214)
- GRN protein results in decreased susceptibility to the compound (PMID 21820214)
- U 0126 inhibits the reaction [GRN protein results in decreased susceptibility to the compound] (PMID 21820214)
- U 0126 promotes the reaction [Wortmannin inhibits the reaction [GRN protein results in decreased susceptibility to the compound]] (PMID 21820214)
- Wortmannin inhibits the reaction [GRN protein results in decreased susceptibility to the compound] (PMID 21820214)

Compound: 1-methyl-4-phenyl-2,3-dihydropyridinium (MeSH C044755)
